4alpha-carboxy-5alpha-cholesta-7,24-dien-3beta-ol (cpd23647) in ModelSEED biochemistry

formula C28H43O3, charge -1, mass 428.0; SMILES CC(C)=CCC[C@@H](C)[C@H]1CC[C@H]2C3=CC[C@H]4[C@H](C(=O)[O-])[C@@H](O)CC[C@]4(C)[C@H]3CC[C@]12C; InChIKey BWHPOOZLIGPHHL-QPCSTCLVSA-M

MetaCyc CPD-12928

Formed in:
- NADH + O2 + 4alpha-formyl-5alpha-cholesta-7,24-dien-3beta-ol + FERRICYTOCHROME-B5 <=> H2O + NAD + 4alpha-carboxy-5alpha-cholesta-7,24-dien-3beta-ol + FERROCYTOCHROME-B5 (rxn22271, EC 1.14.13.-)
- 3 O2 + 5 H+ + 24-dehydrolophenol + 6 FERROCYTOCHROME-B5 <=> 4 H2O + 4alpha-carboxy-5alpha-cholesta-7,24-dien-3beta-ol + 6 FERRICYTOCHROME-B5 (rxn45734)
- O2 + H+ + 4alpha-formyl-5alpha-cholesta-7,24-dien-3beta-ol + 2 FERROCYTOCHROME-B5 <=> H2O + 4alpha-carboxy-5alpha-cholesta-7,24-dien-3beta-ol + 2 FERRICYTOCHROME-B5 (rxn46175)
Consumed in:
- NAD + 4alpha-carboxy-5alpha-cholesta-7,24-dien-3beta-ol <=> NADH + CO2 + 5alpha-cholesta-7,24-dien-3-one (rxn22272, EC 1.1.1.-)